ALT1 & ALT2 bind pyridoxal phosphate
Organism: Saccharomyces cerevisiae S288C
Type: Gene Ontology causal activity model

Activities:
1. pyridoxal phosphate binding, enabled by ALT1 [direct assay: PMID 29867852]
2. pyridoxal phosphate binding, enabled by ALT2 [direct assay: PMID 29867852]

Gene products: ALT1, ALT2